Reaction: 2 S-Adenosyl-L-methionine + dTDP-3-amino-3,4,6-trideoxy-D-glucose <-> 2 S-Adenosyl-L-homocysteine + dTDP-D-desosamine (SABIO-RK)
Pathways: Biosynthesis of nucleotide sugars; Biosynthesis of secondary metabolites; Metabolic pathways; Polyketide sugar unit biosynthesis
KEGG Reaction: R06427